Ortholog: zinc fingers and homeoboxes protein 1
KEGG ortholog K24879
Symbol: ZHX1

Functional classification:
- KEGG Orthology (KO) > Brite Hierarchies > Protein families: genetic information processing > Transcription factors
- Transcription factors > Eukaryotic type > Helix-turn-helix > Homeo domain ZF

Genes in model organisms:
- Homo sapiens (human): ZHX1
- Mus musculus (house mouse): Zhx1
- Rattus norvegicus (rat): Zhx1
- Danio rerio (zebrafish): zhx1

References:
- Yamada K et al. Human ZHX1: cloning, chromosomal location, and interaction with transcription factor NF-Y. Biochem Biophys Res Commun 261:614-21 (1999) doi:10.1006/bbrc.1999.1087
